Regulon: NtrC regulon
Organism: Burkholderia sp. 383
Source: RegPrecise 3
Regulator type: Transcription factor
Regulation mode: activator (repressor)
Size: 8 genes in 3 operons
Method: comparative genomics reconstruction; positions are relative to the first gene's start codon
Biological process: Nitrogen assimilation
Effector: Phosphorylated NtrB, signal histidine kinase
Regulator family: Fis
Regulator locus tag: Bcep18194_A5456
Regulog: NtrC - Burkholderia

Regulated operons:
Operon amtB
  Site: CGCGCCGGAACGGTGCG at -274 (score 4.6)
  amtB (Bcep18194_A4310): Ammonia permease
Operon narK-nasD-nasE-nasBA
  Sites: CGCACGGGGACAGTGCT at -305 (score 4.5); CGCACCACATCTGTGCC at -284 (score 4.1)
  narK (Bcep18194_B1343): Nitrate/nitrite antiporter
  nasD (Bcep18194_B1344): Nitrite reductase, large subunit (EC 1.7.1.4)
  nasE (Bcep18194_B1345): Nitrite reductase, small subunit (EC 1.7.1.4)
  nasBA (Bcep18194_B1346): Assimilatory nitrate reductase, large and small subunits protein fusion (EC:1.7.99.4)
Operon glnA-ntrB-ntrC
  Site: TGCACCAGCGCGGTGCC at -242 (score 4.2)
  glnA (Bcep18194_A5458): Glutamine synthetase type I (EC 6.3.1.2)
  ntrB (Bcep18194_A5457): Nitrogen regulation protein NR(II) (EC 2.7.3.-)
  ntrC (Bcep18194_A5456): Nitrogen regulation protein NR(I), Fis family
